Organism: Streptococcus pyogenes serotype M12 (strain MGAS2096)

Sub-pathway: S-adenosyl-L-methionine from L-methionine
Step 1 of 1: S-adenosylmethionine synthase, gene metK (MGAS2096_Spy1170), UniProt Q1JB36, EC 2.5.1.6
  L-methionine + ATP + H2O = S-adenosyl-L-methionine + phosphate + diphosphate [RHEA:21080]
  Cofactors: Mg(2+), K(+)
  Location: Cytoplasm
  Evidence for the pathway: by sequence model

Pathway: S-adenosyl-L-methionine biosynthesis (amino-acid biosynthesis) in Streptococcus pyogenes serotype M12 (strain MGAS2096).
